MNXR165730: dolichyl-phosphate D-xylosyltransferase

Reaction: UDP (MNXM1102128) + a di-trans,poly-cis-dolichyl D-xylosyl phosphate  (MNXM1560873) = UDP-alpha-D-xylose (MNXM1363954) + a di-trans,poly-cis-dolichyl phosphate (MNXM1560871)
Not balanced or not checked.
EC numbers: 2.4.2.32 (dolichyl-phosphate D-xylosyltransferase)

The same reaction in each source database:
- Rhea 15361: a di-trans,poly-cis-dolichyl phosphate + UDP-alpha-D-xylose = a di-trans,poly-cis-dolichyl D-xylosyl phosphate + UDP
